DSLET
Type: peptide

Targets:
1. δ receptor [OPRD1] (agonist, full agonist; pKi 9.3; human; PMID 9686407)
2. δ receptor [Oprd1] (agonist, full agonist; pKi 8.3; mouse; PMID 8114680)
3. μ receptor [OPRM1] (agonist, full agonist; pKi 8.2; human; PMID 9686407)